MetaCyc pathway: superpathway of menaquinol-7 biosynthesis

12 reactions in ModelSEED biochemistry, ordered through shared intermediates.

1. rxn16108 | (2E,6E)-farnesyl-diphosphate:isopentenyl-diphosphate farnesyltranstransferase (adding 4 isopentenyl units) | 4 Isopentenyldiphosphate + Farnesyldiphosphate => 4 PPi + all-trans-Heptaprenyl diphosphate | EC 2.5.1.30
2. rxn21343 | RXN-9190.c | H+ + 1-4-Dihydroxy-2-naphthoate + all-trans-Heptaprenyl diphosphate => CO2 + PPi + DMKH2-7 | EC 2.5.1.74
3. rxn22187 | RXN-11847.c | S-Adenosyl-L-methionine + DMKH2-7 <=> S-Adenosyl-homocysteine + H+ + MKH2-7 | EC 2.1.1.163
4. rxn21180 | RXN-9191.c | S-Adenosyl-L-methionine + DMK-7 <=> S-Adenosyl-homocysteine + H+ + Menaquinone 7 | EC 2.1.1.163
5. rxn45134 | unnamed reaction | (nothing) => Chorismate | EC 5.4.4.2
6. rxn01258 | chorismate hydroxymutase | Chorismate <=> Isochorismate | EC 5.4.4.2, 5.4.99.6; dG'0 0.2 +/- 0.1 kcal/mol (openTECR)
7. rxn11702 | 2-succinyl-5-enolpyruvyl-6-hydroxy-3-cyclohexene-1-carboxylate synthase | 2-Oxoglutarate + H+ + Isochorismate <=> CO2 + 2-Succinyl-5-enolpyruvyl-6-hydroxy-3-cyclohexene-1-carboxylate | EC 2.2.1.9
8. rxn11703 | 2-succinyl-6-hydroxy-2,4-cyclohexadiene-1-carboxylate synthase | 2-Succinyl-5-enolpyruvyl-6-hydroxy-3-cyclohexene-1-carboxylate => Pyruvate + SHCHC | EC 4.2.99.20
9. rxn02832 | (1R,6R)-6-hydroxy-2-succinylcyclohexa-2,4-diene-1-carboxylate hydrolyase (2-succinylbenzoate-forming) | SHCHC => H2O + Succinylbenzoate | EC 4.2.1.113
10. rxn02831 | O-Succinylbenzoate:CoA ligase (AMP-forming) | ATP + CoA + Succinylbenzoate <=> PPi + AMP + Succinylbenzoyl-CoA | EC 6.2.1.26; dG'0 -3.2 +/- 1.6 kcal/mol (dGPredictor)
11. rxn05024 | 4-(2-carboxyphenyl)-4-oxobutanoyl-CoA dehydratase (cyclizing) | H+ + Succinylbenzoyl-CoA => H2O + 1,4-Dihydroxy-2-naphthoyl-CoA | EC 4.1.3.36
12. rxn05023 | 1,4-dihydroxy-2-naphthoyl-CoA hydrolase | H2O + 1,4-Dihydroxy-2-naphthoyl-CoA => CoA + H+ + 1-4-Dihydroxy-2-naphthoate | EC 3.1.2.28; dG'0 -6.9 +/- 0.4 kcal/mol (eQuilibrator)

Classes: Menaquinol Biosynthesis; Quinol and Quinone Biosynthesis; Cofactor, Prosthetic Group, Electron Carrier, and Vitamin Biosynthesis

Contains: 2-carboxy-1,4-naphthoquinol biosynthesis; heptaprenyl diphosphate biosynthesis; menaquinol-7 biosynthesis